RAMP1-VIPR2 complex
Homo sapiens, CORUM

VIPR2 can interact with all three RAMPs; for RAMPs 1 and 2, this leads to enhanced coupling to Gi/o/t/z.

Synonyms: RAMP1-VPAC2 complex
Functions: plasma membrane; G protein-coupled receptor signaling pathway
Cell line: HEK 293S cells; CHO-K1 cells
Purification: enzyme linked immunosorbent assay
Reference: PMID 22946657

Subunits (2):
- RAMP1 (receptor activity modifying protein 1): Receptor activity-modifying protein 1
- VIPR2 (vasoactive intestinal peptide receptor 2): Vasoactive intestinal polypeptide receptor 2
